MNXR200545: reaction in the MetaNetX namespace

Reaction: non-specific ion/solute [side 1] = non-specific ion/solute [side 2]
Mass and charge balanced. Transport between compartments.

The same reaction in each source database:
- MetaCyc RXN0-1804: non-specific ion/solute [outside] => non-specific ion/solute [inside]
- MetaCyc TRANS-RXN-86: non-specific ion/solute [inside] => non-specific ion/solute [outside]
